Protein: Grin2a (glutamate receptor, ionotropic, NMDA2A (epsilon 1))
Species: Mus musculus
Database: PhosphoSitePlus regulatory sites
Protein type: Channel, ligand-gated; Membrane protein, integral; Membrane protein, multi-pass
UniProt: P35436

Modified sites with a known effect (3):
- Y1325 phosphorylation: RLLEGNLyGSLFSVP | domain NMDAR2_C | function: activity, induced; phosphorylation | process: neural plasticity; cell adhesion, induced | PMID 19834457; 33975959; 35536885
- S1459 phosphorylation: RVYKKMPsIESDV__ | domain NMDAR2_C | function: molecular association, regulation; receptor recycling, induced | process: neural plasticity | protein binding: SNX27 (induced); PSD-95 (disrupted) | note: Regulates NMDAR interactions and trafficking | PMID 32877683
- S1462 phosphorylation: KKMPSIEsDV_____ | domain NMDAR2_C | function: molecular association, regulation | protein binding: PSD-95 (effect not reported) | note: effects PKC potentiation of current | PMID 17179037
